LEF1 Enhances the Progression of Colonic Adenocarcinoma via Remodeling the Cell Motility Associated Structures
LEF1 Enhances the Progression of Colonic Adenocarcinoma via Remodeling the Cell Motility Associated Structures. Li Xiao, et al. Int J Mol Sci. 2021 Oct;22(19):10870. PMC8509209, F6

The signaling pathway of LEF1 in tumor progression.

Candidate Homo sapiens genes, from OCR of the figure and alias matching: CTNNB1, GSK3B, APC, CDH1
